RHEA:29455: D-serine(in) = D-serine(out)

Participants:
- D-serine [D-serine zwitterion] (inside): CHEBI:35247; formula C3H7NO3, charge 0; SMILES [NH3+][C@H](CO)C(=O)[O-]
- D-serine [D-serine zwitterion] (outside): CHEBI:35247; formula C3H7NO3, charge 0; SMILES [NH3+][C@H](CO)C(=O)[O-]
Reaction SMILES (left to right): [NH3+][C@H](CO)C(=O)[O-]>>[NH3+][C@H](CO)C(=O)[O-]
Status: approved, transport across a membrane, chemically balanced.
Cross-references: Reactome R-HSA-376200.3; EcoCyc TRANS-RXN0-495; MetaCyc TRANS-RXN0-495

Enzymes curated in Swiss-Prot (4 proteins, 3 organisms):
- Mus musculus (Mouse): Best1, Bestrophin-1 (O88870; experimental; PMID:34952697); Slc7a10, Asc-type amino acid transporter 1 (P63115; by similarity)
- Rattus norvegicus (Rat): Slc7a10, Asc-type amino acid transporter 1 (P63116; experimental; PMID:23426681)
- Homo sapiens (Human): SLC7A10, Asc-type amino acid transporter 1 (Q9NS82; by similarity)

Literature: PMID:23426681, PMID:10863037
